MNXR121148: reaction in the MetaNetX namespace

Reaction: NADH (MNXM10) + H(+) (MNXM1) + D-erythrulose (MNXM3572) = erythritol (MNXM1371602) + NAD(+) (MNXM8)
Mass and charge balanced.
Compounds:
- NADH (MNXM10; chebi:57945), C21H27N7O14P2, charge -2, SMILES NC(=O)C1=CN([C@@H]2O[C@H](COP(=O)([O-])OP(=O)([O-])OC[C@H]3O[C@@H](N4C=NC5=C4N=CN=C5N)[C@H](O)[C@@H]3O)[C@@H](O)[C@H]2O)C=CC1
- H(+) (MNXM1; mnx:PROTON), H, charge 1, SMILES [H+]
- D-erythrulose (MNXM3572; chebi:16023), C4H8O4, charge 0, SMILES O=C(CO)[C@H](O)CO
- erythritol (MNXM1371602; chebi:17113), C4H10O4, charge 0, SMILES OC[C@@H](O)[C@@H](O)CO
- NAD(+) (MNXM8; chebi:57540), C21H26N7O14P2, charge -1, SMILES NC(=O)C1=CC=C[N+]([C@@H]2O[C@H](COP(=O)([O-])OP(=O)([O-])OC[C@H]3O[C@@H](N4C=NC5=C4N=CN=C5N)[C@H](O)[C@@H]3O)[C@@H](O)[C@H]2O)=C1
EC numbers: 1.1.1.M28

The same reaction in each source database:
- MetaCyc RXN-17763: erythritol + NAD+ <=> D-erythrulose + NADH + H+
- Rhea 48756: erythritol + NAD(+) = D-erythrulose + NADH + H(+)
- ModelSEED rxn47577: NAD + Phycite = NADH + H+ + D-Erythrulose
